Category: Subendothelium of large blood vessels
Organism: Homo sapiens
Source: UniProt tissue, tissue

Members (2):
COL8A1, COL8A2